Organism: Mus musculus

Receptors in cell-cell communication lists:
1. Ifnar1 (Interferon alpha/beta receptor 1): listed by Cain 2020, ConnectomeDB2025, Yuzwa 2016; inferred from the human pair; PMID 21856167, 17174979, 7932753
2. Ifnar2 (Interferon alpha/beta receptor 2): listed by Cain 2020, ConnectomeDB2025, Yuzwa 2016; inferred from the human pair; PMID 21856167, 17174979, 8969169
3. Ifnar1+Ifnar2: listed by CellChatDB v2; IFN-I signalling; secreted signaling; KEGG: mmu04060

Ligand: Ifna6
Protein name: Interferon alpha-6